calcium/calmodulin-dependent serine protein kinase
KEGG ortholog K06103
Symbol: CASK
EC: 2.7.11.1

Pathways:
* IgSF CAM signaling (map04517)

Diseases:
* FG syndrome (H00894)
* MICPCH syndrome (H01921)

Functional classification:
* KEGG Orthology (KO) > Brite Hierarchies > Protein families: metabolism > Protein kinases
* KEGG Orthology (KO) > Brite Hierarchies > Protein families: genetic information processing > Membrane trafficking
* KEGG Orthology (KO) > Brite Hierarchies > Protein families: signaling and cellular processes > Cilium and associated proteins
* Enzymes > 2. Transferases > 2.7  Transferring phosphorus-containing groups > 2.7.11  Protein-serine/threonine kinases > 2.7.11.1  non-specific serine/threonine protein kinase
* Protein kinases > Serine/threonine kinases: CAMK group > CASK family
* Membrane trafficking > Exocytosis > Calcium ion-dependent exocytosis > Kinases and associated proteins
* Cilium and associated proteins > Primary cilia and associated proteins > USH complex and associated proteins

Genes in model organisms:
* Homo sapiens (human): CASK
* Mus musculus (house mouse): Cask
* Drosophila melanogaster (fruit fly): CASK
* Caenorhabditis elegans (nematode): lin-2
* Rattus norvegicus (rat): Cask
* Danio rerio (zebrafish): caskb, caska

References:
* Hsueh YP et al. Nuclear translocation and transcription regulation by the membrane-associated guanylate kinase CASK/LIN-2. Nature 404:298-302 (2000) doi:10.1038/35005118
* Marble DD et al. Camguk/CASK enhances Ether-a-go-go potassium current by a phosphorylation-dependent mechanism. J Neurosci 25:4898-907 (2005) doi:10.1523/JNEUROSCI.4566-04.2005
